Curated chemical-gene interactions, Comparative Toxicogenomics Database
Organism: Homo sapiens

The compound results in decreased expression of protein:
- GSTA1, GSTM1 (PMID 7986210)

Compound: Picolines (MeSH D010847)
